Uncharacterized protein YbjE (ybjE, b0874, UniProt P75826)

Organism: Escherichia coli K-12 MG1655
General function: plasma membrane

Gene Ontology:
Function: integral component of membrane; plasma membrane